A human disease entry

## Genes
* FGF23 (fibroblast growth factor 23)

This disease is Autosomal dominant hypophosphatemic rickets.
KEGG disease H02141
Category: Inherited metabolic disorder

Autosomal dominant hypophosphatemic rickets (ADHR) is a rare genetic disorder, characterized by low serum phosphorus concentrations, rickets, osteomalacia, lower extremity deformities, short stature, bone pain and dental abscesses. The mutations in FGF23 cause ADHR. FGF23 is a circulatory hormone produced by osteocytes, but is also found in heart and liver. FGF23 helps maintain phosphorus homeostasis by inducing renal phosphate excretion.

## Parent group
* Hypophosphatemic rickets

## Classification
* Human diseases in ICD-11 classification > 05 Endocrine, nutritional or metabolic diseases > Metabolic disorders > Disorders of metabolite absorption or transport > 5C63  Disorders of vitamin or non-protein cofactor absorption or transport

## Cross-references
* ICD-11: 5C63.22
* MeSH: C562791
* OMIM: 193100

## References
* Alizadeh Naderi AS and Reilly RF. Hereditary disorders of renal phosphate wasting. Nat Rev Nephrol 6:657-65 (2010) doi:10.1038/nrneph.2010.121
* Autosomal dominant hypophosphataemic rickets is associated with mutations in FGF23. Nat Genet 26:345-8 (2000) doi:10.1038/81664
